Pathway figure: Four main defense pathways in ferroptosis
Paper: Ferroptosis: the balance between death and survival in colorectal cancer. Shiying Fan, et al. Int J Biol Sci. 2024;20(10). PMC11302868, F2
Candidate Homo sapiens genes, from OCR of the figure and alias matching: GCH1, DHODH, GPX4

Caption: Four main defense pathways in ferroptosis. The GPX4-GSH signaling pathway is primarily located in the cytoplasm and mitochondria. The DHODH-CoQ signaling pathway is primarily located in the mitochondria. The FSP1-CoQ signaling pathway and the GCH1-BH4 signaling pathway are primarily located in the cytoplasm
